MNXR114985: 6,7-dihydropteridine reductase

Reaction: NAD(P) (MNXM137) + (6R)-5,6,7,8-tetrahydrobiopterin (MNXM725468) = NAD(P)H (MNXM162231) + (6R)-L-erythro-6,7-dihydrobiopterin (MNXM730235)
Not balanced or not checked.
Compounds:
- NAD(P) (MNXM137; metacycM:NAD-P-OR-NOP), C21H25N7O14P2*, charge -1, SMILES [*]O[C@@H]1[C@H](O)[C@@H](COP(=O)([O-])OP(=O)([O-])OC[C@H]2O[C@@H]([N+]3=CC=CC(C(N)=O)=C3)[C@H](O)[C@@H]2O)O[C@H]1N1C=NC2=C(N)N=CN=C21
- (6R)-5,6,7,8-tetrahydrobiopterin (MNXM725468; chebi:136570), C9H15N5O3, charge 0, SMILES CC(O)C(O)[C@H]1CNC2=C(N1)C(=O)NC(N)=N2
- NAD(P)H (MNXM162231; metacycM:NADH-P-OR-NOP), C21H26N7O14P2*, charge -2, SMILES [*]O[C@@H]1[C@H](O)[C@@H](COP(=O)([O-])OP(=O)([O-])OC[C@H]2O[C@@H](N3C=CCC(C(N)=O)=C3)[C@H](O)[C@@H]2O)O[C@H]1N1C=NC2=C1N=CN=C2N
- (6R)-L-erythro-6,7-dihydrobiopterin (MNXM730235; chebi:43120), C9H13N5O3, charge 0, SMILES C[C@H](O)[C@H](O)[C@H]1CNC2=NC(N)=NC(=O)C2=N1
EC numbers: 1.5.1.34 (6,7-dihydropteridine reductase)

The same reaction in each source database:
- MetaCyc 1.5.1.34-RXN: 5,6,7,8-tetrahydrobiopterin + NAD(P)+ <= 6,7-dihydrobiopterin + NAD(P)H + H+
